Pyrimidine Catabolism in Homo sapiens
Subsystem of Bordbar2011_TissueSpecific-Myocyte_MetablicNetwork (BioModels MODEL1111070002), a genome-scale metabolic model of Homo sapiens. It holds 3 reactions and 3 genes.

reaction | equation | compartment | EC | gene rule | PMID
NTD1: 5'-nucleotidase (dUMP) | dUMP + H2O => Deoxyuridine + Phosphate | cytoplasm | 3.1.3.5, 3.1.3.89 | NM_014595.1 | -
NTD3: 5'-nucleotidase (dCMP) | dCMP + H2O => Deoxycytidine + Phosphate | cytoplasm | 3.1.3.5, 3.1.3.89 | NM_014595.1 or NM_033253.2 or NM_001002006.1 | -
NTD5: 5'-nucleotidase (dTMP) | dTMP + H2O => Phosphate + Thymidine | cytoplasm | 3.1.3.35, 3.1.3.5, 3.1.3.89 | NM_014595.1 | -

Genes: NM_014595.1, NM_033253.2, NM_001002006.1